Drug: Bexobrutideg (USAN)
KEGG drug D13115

[Properties]
* Formula: C42H54N12O5
* Exact mass: 806.4340
* Mol weight: 806.96

[Efficacy]
* Antineoplastic, Autoimmune disease treatment, Bruton's tyrosine kinase degrader

[Targets]
* BTK

[Pathways of the targets]
* Platelet activation (hsa04611)
* B cell receptor signaling pathway (hsa04662)

[Classification]
* Target-based classification of drugs > Protein kinases > Non-receptor tyrosine kinases > TEC family > BTK

[Comment]
* Treatment of B-cell malignancies and autoimmune diseases

[Cross-references]
* CAS: 2649400-34-8
* PubChem: 508750785
